Metabolic Pathways of the Warburg Effect in Health and Disease: Perspectives of Choice, Chain or Chance
Metabolic Pathways of the Warburg Effect in Health and Disease: Perspectives of Choice, Chain or Chance. Jorge S. Burns, et al. Int J Mol Sci. 2017 Dec;18(12):2755. PMC5751354, F4a

Mechanisms influencing the mitochondrial metabolism and the Warburg effect. (A) Environmentally driven metabolic “choice”. In cells proliferating under hypoxic pressure with activated HIF-1, the electron transport chain is inhibited because of the lack of oxygen as electron acceptor. HIF-1-induced inactivation of PDH-1 helps ensure that glucose is diverted away from mitochondrial acetyl-CoA-mediated citrate production. The alternative pathway for maintaining citrate synthesis involves reductive carboxylation, thought to rely on a reverse flux of glutamine-derived α-ketogluturate via isocytrate dehydrogenase-2 (IDH2). The reverse flux in mitochondria can be maintained by NADH conversion to NADPH by the mitochondrial transhydrogenase, with the resulting NADPH driving α-ketoglutarate carboxylation. Citrate/isocitrate exported to the cytosol may be metabolized oxidatively by isocytrate dehydrogenase-1 (IDH1), and contributes to the production of cytosolic NADPH. (B) Mutational events that “chain” cells to particular metabolic pathways. Oncogenic IDH1 and IDH2 mutations can cause gain of function in cancer cells. Somatic mutation at a crucial arginine residue in cytoplasmic IDH1 or mitochondrial IDH2 are frequent early mutations in glioma and acute myeloid leukaemia which cause an unusual gain of novel enzymatic activity. Instead of isocitrate being converted to α-ketoglutarate, with production of NADPH, α-ketoglutarate is metabolised to 2-hydroxyglutarate with the consumption of NADPH. 2-hydroxyglutarate can compete for α-ketoglutarate-dependent enzymes including histone demethylases and DNA hydroxylases, thereby altering both metabolism and epigenetic phenotypes. (C) “Chance” deterioration events in ageing. SIRT3 regulates multiple pathways involved in energy and ROS production. Some mitochondrial metabolic processes activated by SIRT3 include acetate metabolism-mediated direct deacetylation of acetyl-CoA synthetase (AceCS2), the TCA cycle via direct deacetylation of SDH, and ROS production induced by direct acetylation of the respiratory chain complexes I, II and III. Thin solid black arrow, alternative reductive carboxylation pathway; Solid black arrow, TCA cycle pathway; dotted arrow, alternative TCA cycle pathways; red dotted arrow ROS production pathway.

Possible Homo sapiens genes, matched automatically to the figure's text: LDHA, PDP1, DLAT, DLD, PDHA1, PDHA2, PDHB, PDHX, SETD2, IDH2, IDH1, ARSL, DECR1, IDH3B
